SynGO synapse annotation of Prickle1
Organism: Mus musculus
Type: Gene Ontology causal activity model
Rationale: Figure 1: superresolution microscopy (3D-STORM) showed that both PK1 (Prickle1) and PK2 (Prickle2) were predominantly colocalized with the postsynaptic marker, PSD-95, but not with the presynaptic marker, Bassoon (Fig. 1A and movies S1 to S4). "Although we were not able to pinpoint the exact information of how PK1 and PK2 are colocalized in synapses, we conclude that there is a considerable overlap of the distribution of PK1 and PK2 in synapses.". Experimental description: All experiments were performed on mice. M&M: "Dissociated hippocampal neurons were prepared from embryonic day 18 (E18) mouse hippocampi" antibodies: anti-PK1 (Proteintech, 22589-1-AP) anti-PK2 (Millipore Sigma, MABN1529)

Annotated activities:
1. activity of Prickle1 [cell-based assay, immunodetection assay, super-resolution microscopy: PMID 34613779]
   occurs in: postsynaptic density [PMID 34613779]

Gene products: Prickle1